Mapk8: innate immunity interactions
Curated in InnateDB. Organism: Mus musculus.

Jkamp physically interacts with Mapk8 (physical interaction). coimmunoprecipitation, fibroblast, PMID 16166642
Mapk8 interacts with Daxx (physical association). coimmunoprecipitation, fibroblast, embryonic fibroblast cell line, PMID 18932217; affinity chromatography technology, PMID 18932217
Mapk8 interacts with Irs1 (physical association). coimmunoprecipitation, fibroblast, embryonic fibroblast cell line, PMID 18932217
Mapk8 physically interacts with Apbb2 (physical interaction). gst pull down, fibroblast, connective tissue, PMID 15629131
Mapk8 physically interacts with Bcl2l11 (physical interaction). coimmunoprecipitation, B cell, B-lymphoma cell line, PMID 17007835
Mapk8 physically interacts with Dusp10 (physical interaction). coimmunoprecipitation, fibroblast, PMID 16166642
Mapk8 physically interacts with Mapk8ip1 (physical interaction). coimmunoprecipitation, insulin secreting cell, insulinoma cell, PMID 11723054
Mapk8 physically interacts with Mapk8ip3 (physical interaction). affinity chromatography technology, PMID 11024282; enzymatic study, PMID 15767678
Mapk8 physically interacts with Trp53 (physical interaction). coimmunoprecipitation, fibroblast, connective tissue, PMID 12514174
Mapkbp1 interacts with Mapk8 (physical association). affinity chromatography technology, fibroblast, kidney cell line, PMID 10471813; unspecified method, PMID 10471813
Phosphorylation of JUN by Mapk8 (phosphorylation; Mapk8 as enzyme, JUN as enzyme target). in-gel kinase assay, embryonic fibroblast cell line, PMID 18617513; in-gel kinase assay, embryonic fibroblast cell line, PMID 11479302
Pycard interacts with Mapk8 (physical association). proximity ligation assay, peritoneal macrophage, peritoneal macrophage, PMID 24185614
SPAG9 physically interacts with Mapk8 (physical interaction). anti tag coimmunoprecipitation, fibroblast, kidney, PMID 15693750
Slc2a4 interacts with Mapk8 (physical association). coimmunoprecipitation, fibroblast, embryonic fibroblast cell line, PMID 18932217; affinity chromatography technology, PMID 18932217